Homovanillate (cpd03312) in ModelSEED biochemistry

formula C9H9O4, charge -1, mass 181.0; SMILES COc1cc(CC(=O)[O-])ccc1O; InChIKey QRMZSPFSDQBLIX-UHFFFAOYSA-M

Synonyms: 3-Methoxy-4-hydroxyphenylacetate; 3-methoxy-4-hydroxyphenylacetate; 3-methoxy-4-hydroxyphenylacetic acid; 4-hydroxy-3-methoxybenzenacetic acid; 4-hydroxy-3-methoxyphenylacetic acid; Homovanillic acid; homovanillic acid; vanillacetic acid

KEGG C05582; MetaCyc CPD-7651; BiGG homoval

Formed in:
- S-Adenosyl-L-methionine + Homoprotocatechuate <=> S-Adenosyl-homocysteine + H+ + Homovanillate (rxn02367, EC 2.1.1.25, 2.1.1.6)
- H2O + NAD + 3-Methoxy-4-hydroxyphenylacetaldehyde => NADH + 2 H+ + Homovanillate (rxn03340, EC 1.2.1.5)
- H2O + NADP + 3-Methoxy-4-hydroxyphenylacetaldehyde => NADPH + 2 H+ + Homovanillate (rxn03341, EC 1.2.1.5)
Consumed in:
- Homovanillate => 3-methoxy-4-hydroxyphenylpyruvate (rxn21175)